UDP-N-acetylmuramoyl-pentapeptide biosynthesis III (meso-diaminopimelate containing)

9 reactions in ModelSEED biochemistry, ordered through shared intermediates.

1. Phosphoenolpyruvate:UDP-N-acetyl-D-glucosamine 1-carboxyvinyl-transferase (rxn00461): UDP-N-acetylglucosamine + Phosphoenolpyruvate <=> Phosphate + UDP-N-acetylglucosamine enolpyruvate. EC 2.5.1.7
2. UDP-N-acetylmuramate:NADP+ oxidoreductase (rxn02285): NADPH + H+ + UDP-N-acetylglucosamine enolpyruvate => NADP + UDP-MurNAc. EC 1.1.1.158, 1.3.1.98; dG'0 -15.4 +/- 0.4 kcal/mol (eQuilibrator)
3. UDP-N-acetylmuramate:L-alanine ligase (ADP-forming) (rxn02286): ATP + L-Alanine + UDP-MurNAc <=> ADP + Phosphate + H+ + UDP-N-acetylmuramoyl-L-alanine. EC 6.3.2.8; dG'0 -4.2 +/- 0.6 kcal/mol (eQuilibrator)
4. unnamed reaction (rxn47267): ATP + L-Glutamate + UDP-N-acetylmuramoyl-L-alanine <=> ADP + Phosphate + H+ + UDP-N-acetyl-alpha-D-muramoyl-L-alanyl-L-glutamate. EC 6.3.2.aa; dG'0 -4.0 +/- 0.7 kcal/mol (eQuilibrator)
5. unnamed reaction (rxn41387): H2O + ATP + UDP-N-acetyl-alpha-D-muramoyl-L-alanyl-L-glutamate => PPi + AMP + H+ + UDP-N-acetylmuramoyl-L-alanyl-D-glutamate. EC 5.1.1.e; dG'0 -9.8 +/- 0.2 kcal/mol (eQuilibrator)
6. UDP-N-acetylmuramoyl-L-alanyl-D-glutamate:(L)-meso-2,6-diaminoheptanedioate gamma-ligase (ADP-forming) (rxn02011): ATP + meso-2,6-Diaminopimelate + UDP-N-acetylmuramoyl-L-alanyl-D-glutamate <=> ADP + Phosphate + H+ + UDP-N-acetylmuramoyl-L-alanyl-D-gamma-glutamyl-meso-2-6-diaminopimelate. EC 6.3.2.13; dG'0 -4.9 +/- 0.6 kcal/mol (eQuilibrator)
7. UDP-N-acetylmuramoyl-L-alanyl-D-glutamyl-meso-2,6-diaminoheptanedioate:D-alanyl-D-alanine ligase(ADP-forming) (rxn03164): ATP + Ala-Ala + UDP-N-acetylmuramoyl-L-alanyl-D-gamma-glutamyl-meso-2-6-diaminopimelate <=> ADP + Phosphate + H+ + UDP-N-acetylmuramoyl-L-alanyl-D-glutamyl-6-carboxy-L-lysyl-D-alanyl- D-alanine. EC 6.3.2.10, 6.3.2.15
8. D-alanine:D-alanine ligase (ADP-forming) (rxn00851): ATP + 2 D-Alanine <=> ADP + Phosphate + H+ + Ala-Ala. EC 6.3.2.4
9. UDP-N-acetylmuramoyl-L-alanyl-D-glutamyl-meso-2,6-diaminoheptanedioate:D-alanyl-D-alanine ligase(ADP-forming) (rxn39472): ATP + Ala-Ala + UDP-N-acetylmuramoyl-L-alanyl-D-gamma-glutamyl-meso-2-6-diaminopimelate <=> ADP + Phosphate + H+ + UDP-N-acetylmuramoyl-L-Ala-D-gamma-Glu-6-carboxy-L-Lys-(D-Ala)2. dG'0 -5.0 +/- 0.5 kcal/mol (eQuilibrator)

Classes: UDP-N-Acetylmuramoyl-Pentapeptide Biosynthesis; Cell Wall Biosynthesis; Cell Structure Biosynthesis